Glucose
Canis lupus familiaris, Comparative Toxicogenomics Database, MeSH D005947

Interactions in context:
- [INS protein co-treated with Glucose] results in decreased abundance of Potassium (PMID 1013176, 140932)
- [INS protein co-treated with Glucose] results in increased susceptibility to Digoxin (PMID 1013176, 140932)
- [INS protein co-treated with Glucose] results in increased uptake of Digoxin (PMID 1013176, 140932)
- INS protein results in decreased abundance of Glucose (PMID 1646414)
